Osteosarcoma
Organism: Homo sapiens
Source: UniProt tissue, tissue

Members (4):
- AKAP12, HNRNPDL, IGFBP5, NBPF12